Involvement of protein phosphatases in the repair of a DNA lesion
Cell Cycle and DNA Repair Regulation in the Damage Response: Protein Phosphatases Take Over the Reins. Adrián Campos, et al. Int J Mol Sci. 2020 Jan;21(2):446. PMC7014277, F2

Involvement of protein phosphatases in the repair of a DNA lesion. Schematic representation showing the repair of a double-strand break (DSB) by non-homologous end joining (NHEJ) and homologous recombination (HR). Key factors involved in the execution of each repair pathway are shown. PP2A and PP1 stimulate NHEJ by dephosphorylating and activating DNA-protein kinase (PK). The dephosphorylation of MRE11–RAD50–NBS1 (MRN), γ-H2AX, CtIP and RPA by PP2A and PP4 is required for the processing and repair of the DNA lesion by HR. PP4 participates in HR by facilitating DNA2 accessibility to the DSB vicinity, thus enhancing DNA end resection. CDC14 promotes both recombinational DNA repair and resolution of recombinant intermediates. Green and red represent active or inactive, respectively.
